Organism: Mus musculus

Ligands in cell-cell communication lists:
1. DHEA (made or released through Ubash3b): listed by CellChatDB v2; DHEA signalling; non-protein signaling
2. Dehydroepiandrosterone: listed by MEBOCOST; metabolite nuclear receptor
3. E2 (made or released through Cyp19a1): listed by CellChatDB v2; Estradiol signalling; non-protein signaling
4. E2 (made or released through Hsd17b1): listed by CellChatDB v2; Estradiol signalling; non-protein signaling
5. Estradiol: listed by MEBOCOST; metabolite nuclear receptor
6. Lithocholic acid: listed by MEBOCOST; metabolite nuclear receptor
7. Pregnenolone: listed by MEBOCOST; metabolite nuclear receptor
8. Pregnenolone (made or released through Cyp11a1+Fdx2+Fdx1): listed by CellChatDB v2; Pregnenolone signalling; non-protein signaling

Receptor: Nr1i2
Protein name: Nuclear receptor subfamily 1 group I member 2